EC 3.6.5.2: small monomeric GTPase (BRENDA) (part 2 of 9)
Activators (+) in Homo sapiens: angiotensin II (stimulates Rac1 as cardiovascular stimulus) [Ferri 2013]; endothelin-1 (stimulates Rac1 as cardiovascular stimulus) [Ferri 2013]; Epidermal growth factor (stimulates Rac1 as cardiovascular stimulus) [Ferri 2013]; GTP (the activation state of Rac1 depends on the release of guanosine diphosphate and the binding of guanosine triphosphate. This cycling is regulated by the guanine nucleotide exchange factors, as activators, and by the GTPase activating proteins) [Ferri 2013]; GTP (the activation state of Rac1 depends on the release of guanosine diphosphate and the binding of guanosine triphosphate. This cycling is regulated by the guanine nucleotide exchange factors, as activators, and by the GTPase activating proteins. The activation process of Rac1 combines the GDP/GTP switch, catalyzed by GEF and GAP, with a cytosol/membrane alternation, regulated by GDI and protein prenylation, detailed overview) [Ferri 2013]; guanine nucleotide exchange factors (GEF, GTP-binding to small GTPases is catalyzed by GEFs, Trp71 of Rac1 is a critical site for the discrimination of a subset of GEF, including Tiam1 and Trio) [Ferri 2013]; Insulin-like growth factor (stimulates Rac1 as cardiovascular stimulus) [Ferri 2013]; interleukin 1beta (stimulates Rac1 as cardiovascular stimulus) [Ferri 2013]; lysophosphatidic acid (stimulates Rac1 as cardiovascular stimulus) [Ferri 2013]; platelet-derived growth factor (stimulates Rac1 as cardiovascular stimulus) [Ferri 2013]; Prorenin (stimulates Rac1 as cardiovascular stimulus) [Ferri 2013]; sphingosine 1 phosphate (stimulates Rac1 as cardiovascular stimulus) [Ferri 2013]; T-lymphoma invasion and metastasis factor 1 (Tiam1, a GEF, structure analysis in complex with Rac1, specific site of GEF-Rac1 interaction, in particular Trp71) [Ferri 2013]; thrombin (stimulates Rac1 as cardiovascular stimulus) [Ferri 2013]; tumor necrosis factor-alpha (stimulates Rac1 as cardiovascular stimulus) [Ferri 2013]; vascular endothelial growth factor (stimulates Rac1 as cardiovascular stimulus) [Ferri 2013]; Rab proteins are members of the Ras superfamily of GTPases that switch between GDP-bound (inactive) and GTP-bound (active) forms [Tsai 2014]
Inhibitors (-) in Homo sapiens: 5'-p-fluorosulfonylbenzoylguanosine (irreversible substrate analogue-binding) [Sauvage 1991]; GDP (inhibition of binding of GTP[S], Ki: ca. 0.001 mM) [Sauvage 1991]; GTP (inhibition of GTP[S]-binding at increasing concentrations) [Sauvage 1991]; guanine nucleotide dissociation inhibitor GDI (down-regulating GTPase activity, inhibition of nucleotide dissociation) [Hall 1998, Geyer 1997]; Calmodulin (binding of calmodulin to GST-immobilized Kir/Gem peptide inhibits GTP binding) [Fischer 1996]; p21 activated kinase (PAK, inhibits nucleotide dissociation from enzyme; PAK, inhibits nucleotide dissociation from enzyme) [Haeusler 2003]; regulation of Cdc42 activity; regulation of Rac1 activity; regulation of RhoA activity [Wennerberg 2004]; GTPgammaS (Arl6 is competitively inhibited by the increasing concentrations of non-radioactive GTPgammaS) [Kobayashi 2009]; Rap1GAP1 (a GTPase-activating protein that inhibits Rap1 activity) [Carmona 2009]; atorvastatin (marketed as Lipitor, i.e. [R-(R*,R*)]-2-(4-fluorophenyl)-beta,delta-dihydroxy-5-(1-methylethyl)-3-phenyl-4-[(phenylamino)carbonyl]-1H-pyrrole-1-heptanoic acid, inhibits RhoA activity by reducing Rho geranylgeranylation) [Lu 2009]; CCG-1423 [Lu 2009]; CCG-977 [Lu 2009]; cerivastatin (marketed as Baycol/Lipobay, i.e. (E,3R,5S)-7-[4-(4-fluorophenyl)-5-(methoxymethyl)-2,6-dipropan-2-yl-pyridin-3-yl]-3,5-dihydroxy-hept-6-enoic acid, RhoA inhibitor) [Lu 2009]; lovastatin (marketed as Mevacor, i.e. 8-[2-(4-hydroxy-6-oxo-oxan-2-yl)ethyl]-3,7-dimethyl-1,2,3,7,8,8a-[hexahydronaphthalen-1-yl]2-methylbutanoate) [Lu 2009]; NSC23766 (not very potent inhibitor of Rac1 and Cdc42) [Lu 2009]; simvastatin (marketed as Zocor, i.e. [(1S,3R,7R,8S,8aR)-8-[2-[(2R,4R)-4-hydroxy-6-oxo-oxan-2-yl]ethyl]3.7-dimethyl]-1,2,3,7,8,8a-[hexahydronaphthalen-1-yl]2,2-dimethylbutanoate) [Lu 2009]; Clostridium botulinum exoenzyme C3 (specific inhibitor) [Yin 2008]; Yersinia outer protein T (Yersinia outer protein T is a cysteine protease that cleaves Rho protein directly upstream of the post-translationally modified cysteine, thereby releasing the GTPase from the membrane leading to inactivation, farnesylated RhoA is a preferred substrate of Yersinia outer protein T compared with the geranylgeranylated GTPase, geranylgeranylated RhoA, however, is the preferred substrate for Yersinia outer protein T-catalyzed cleavage with a 3fold faster turnover rate over Rac and Cdc42) [Fueller 2008b]; Rap1Gap (the GTPase activating protein catalyzes the hydrolysis of GTP by its asparagine side chain rendering Rap1 inactive) [Jeyaraj 2011]
Inhibitors (-) in Homo sapiens: EDTA (inhibits nucleotide binding to Ras; inhibits nucleotide binding to Ras; inhibits nucleotide binding to Ras) [Kopra 2014]; accumulation of acetylated alpha-tubulin by TSA treatment decreases the phosphorylation level of S6K1 [Lee 2013]; (2E)-2-[(2,5-dimethyl-1-phenyl-1H-pyrrol-3-yl)methylidene][1,3]thiazolo[3,2-a]benzimidazol-3(2H)-one (inhibition of GEF-Rac1 interaction (selective for Trio)) [Ferri 2013]; 2-(morpholin-4-ylmethyl)-5-[(5-[[7-(trifluoromethyl)quinolin-4-yl]sulfanyl]pentyl)oxy]-4H-pyran-4-one (inhibition of Rac1 nucleotide binding possiblly using an allosteric mechanism) [Ferri 2013]; 2-amino-8-hydroxy-9-[3-hydroxy-2-(hydroxymethyl)cyclopentyl]-5,9-dihydro-6H-purin-6-one (inhibition of Rac1-dependent NADPH oxidase activity) [Ferri 2013]; 3-(2-hydroxyphenyl)-N-[4-(piperidin-1-ylsulfonyl)phenyl]-1H-pyrazole-5-carboxamide (inhibition of GEF-Rac1 interaction (Tiam1, Trio, and Vav2), the compound inhibits lamellipodia formation and smooth muscle cell migration) [Ferri 2013]; 9-methoxy-5-(3-nitrophenyl)-2-phenyl-3,10b-dihydropyrazolo[1,5-c][1,3]benzoxazine (inhibition of effector-Rac1 interaction (p67phox)) [Ferri 2013]; GDP (the activation state of Rac1 depends on the release of guanosine diphosphate and the binding of guanosine triphosphate. This cycling is regulated by the guanine nucleotide exchange factors, as activators, and by the GTPase activating proteins; the activation state of Rac1 depends on the release of guanosine diphosphate and the binding of guanosine triphosphate. This cycling is regulated by the guanine nucleotide exchange factors, as activators, and by the GTPase activating proteins; the activation state of Rac1 depends on the release of guanosine diphosphate and the binding of guanosine triphosphate. This cycling is regulated by the guanine nucleotide exchange factors, as activators, and by the GTPase activating proteins) [Ferri 2013]; three categories of selective Rac1 inhibitors affect different steps of the GTP/GDP pathway of enzyme activation: antagonists of Rac1-guanine nucleotide exchange factor interaction, allosteric inhibitors of nucleotide binding to Rac1, and antagonists of Rac1-mediated NADPH oxidase activity; three categories of selective Rac1 inhibitors affect different steps of the GTP/GDP pathway of enzyme activation: antagonists of Rac1-guanine nucleotide exchange factor interaction, allosteric inhibitors of nucleotide binding to Rac1, and antagonists of Rac1-mediated NADPH oxidase activity; three categories of selective Rac1 inhibitors affect different steps of the GTP/GDP pathway of enzyme activation: antagonists of Rac1-guanine nucleotide exchange factor interaction, allosteric inhibitors of nucleotide binding to Rac1, and antagonists of Rac1-mediated NADPH oxidase activity [Ferri 2013]
Inhibitors (-) in Homo sapiens: N-[4-methoxy-3-(piperidin-1-ylsulfonyl)phenyl]-1H-indazole-3-carboxamide (inhibition of GEF-Rac1 interaction (Tiam1)) [Ferri 2013]; N4-(9-ethyl-9H-carbazol-3-yl)-N2-[3-(morpholin-4-yl)propyl]pyrimidine-2,4-diamine (inhibition of GEF-Rac1 interaction (selective for Vav2)) [Ferri 2013]; N6-(2-[[5-(diethylamino)pentan-2-yl]amino]-6-methylpyrimidin-4-yl)-2-methylquinoline-4,6-diamine (a selective inhibitor for Rac1. The small molecule fits into the surface groove of Rac1 involved in the binding with GEFs, thus interfering with the Tiam1-Rac1 interaction) [Ferri 2013]; statin (improves redox state in saphenous vein grafts in patients undergoing to coronary artery bypass grafting by inhibiting Rac1-mediated activation of NADPH oxidase) [Ferri 2013]; Rab proteins are members of the Ras superfamily of GTPases that switch between GDP-bound (inactive) and GTP-bound (active) forms [Tsai 2014]; most RhoGTPases bind to chaperones, called guanine nucleotide dissociation inhibitors (RhoGDIs), which are cytosolic proteins that lack enzymatic activity. GDIs retain RhoGTPases in the inactive conformation, sequester them from cellular membranes and protect the GTPase from effector binding and proteolytic degradation; most RhoGTPases bind to chaperones, called guanine nucleotide dissociation inhibitors (RhoGDIs), which are cytosolic proteins that lack enzymatic activity. GDIs retain RhoGTPases in the inactive conformation, sequester them from cellular membranes and protect the GTPase from effector binding and proteolytic degradation; most RhoGTPases bind to chaperones, called guanine nucleotide dissociation inhibitors (RhoGDIs), which are cytosolic proteins that lack enzymatic activity. GDIs retain RhoGTPases in the inactive conformation, sequester them from cellular membranes and protect the GTPase from effector binding and proteolytic degradation [Schaefer 2014]
Ki in Homo sapiens: 0.001 mM for GDP (inhibition of binding of GTP[S]) [Sauvage 1991]
IC50 in Homo sapiens: 0.0011 mM for N4-(9-ethyl-9H-carbazol-3-yl)-N2-[3-(morpholin-4-yl)propyl]pyrimidine-2,4-diamine (pH and temperature not specified in the publication) [Ferri 2013]; 0.005 mM for 2-(morpholin-4-ylmethyl)-5-[(5-[[7-(trifluoromethyl)quinolin-4-yl]sulfanyl]pentyl)oxy]-4H-pyran-4-one (pH and temperature not specified in the publication) [Ferri 2013]; 0.0087-0.0088 mM for 3-(2-hydroxyphenyl)-N-[4-(piperidin-1-ylsulfonyl)phenyl]-1H-pyrazole-5-carboxamide (pH and temperature not specified in the publication) [Ferri 2013]; 0.01 mM for 9-methoxy-5-(3-nitrophenyl)-2-phenyl-3,10b-dihydropyrazolo[1,5-c][1,3]benzoxazine (pH and temperature not specified in the publication) [Ferri 2013]; 0.024 mM for N-[4-methoxy-3-(piperidin-1-ylsulfonyl)phenyl]-1H-indazole-3-carboxamide (pH and temperature not specified in the publication) [Ferri 2013]; 0.05 mM for N6-(2-[[5-(diethylamino)pentan-2-yl]amino]-6-methylpyrimidin-4-yl)-2-methylquinoline-4,6-diamine (pH and temperature not specified in the publication) [Ferri 2013]; 0.1 mM for (2E)-2-[(2,5-dimethyl-1-phenyl-1H-pyrrol-3-yl)methylidene][1,3]thiazolo[3,2-a]benzimidazol-3(2H)-one (pH and temperature not specified in the publication) [Ferri 2013]; 0.156 mM for 2-amino-8-hydroxy-9-[3-hydroxy-2-(hydroxymethyl)cyclopentyl]-5,9-dihydro-6H-purin-6-one (pH and temperature not specified in the publication) [Ferri 2013]
KM in Homo sapiens: detailed kinetic study of the interaction of GTP with Cdc42 in the absence and presence of Mg2+, biphasic reaction [Zhao 2002]; kinetic data [Menasche 2003]; nucleotide association and dissociation kinetics [Haeusler 2003]; kinetic analysis of the GTPase nucleotide exchange reaction via homogeneous quenching resonance energy transfer assay, method development, overview. Nucleotide exchange kinetics with small GTPases can be used to obtain important information about the binding kinetics of GTP molecules under different activation states and with different activator molecules [Kopra 2014]
kcat in Homo sapiens: 0.0005 s-1 for GTP (quite low, increased GTP hydrolysis by action of guanine nucleotide release proteins, promoting replacement of bound GDP by GTP) [Bourne 1991]
Specific activity in Homo sapiens: 0.001 µmol/min/mg [Sauvage 1991]
Function in Homo sapiens: evolution (Rap GTPase is a member of the Ras superfamily) [Jeyaraj 2011]; malfunction (in cultured human microvascular endothelial cells, knockdown of either Rap1a or 1b appears to diminish adhesion to the extracellular matrix and impair cell migration, and also increases permeability. Loss of Rap1a or 1b unexpectedly blocked angiogenesis by abolishing the angiogenic response to FGF2 or to VEGF, leading to an inability for these cells to form tubular structures. Ablation of either isoforms leads to decrease in FGF-2 mediated ERK, p38 and Rac activation which are all important angiogenesis signaling molecules. Overexpressing activated Rap 1a in dermal microvascular endothelial cells show defective angiogenesis through regulation of thrombospondin-1) [Jeyaraj 2011]; physiological function (the GTP-bound Rap mediates signaling by associating with, and activating effector proteins. Whereas Rap1a and 1b appear to be key regulators in differing cell types of the blood, neutrophils and platelets, both appear to contribute to the normal function of endothelial cells and to angiogenesis. Endothelial cell junctional proteins are involved in regulating vascular permeability. This dynamic regulation is regulated in part by Rap1 in response to cAMP activation through Epac1. In cultured human umbilical vein endothelial cells activation of Epac1-Rap1 by cAMP enhances endothelial barrier function by altering actin cytoskeleton organization, activating microtubule growth and results in a redistribution of adherens junctional proteins involving MAGI-1 protein. Rap1a and b are involved in the activation of beta1-integrins in endothelial cells and play a key role in integrin dependent angiogenic functions such as sprouting, tube formation, migration and adhesion. In smooth muscle cells, Rap1 may elicit a protective response to maintain vessel wall integrity in response to cellular stress) [Jeyaraj 2011]; malfunction (overexpression of dominant-negative Sar1 and Rab1b mutants and the use of siRNAs impair autophagosome generation as determined by LC3 puncta formation and light chain 3 (LC3)-II processing. Recombinant expression of Sar1 mutants H79G or Sar1 T39N induce Golgi fragmentation) [Zoppino 2010]; disruption of the secretory pathway by brefeldin A does not affect autophagosome formation [Zoppino 2010]; physiological function (Sar1 and Rab1b are monomeric GTPases that control traffic from the endoplasmic reticulum to the Golgi, Sar1 is responsible for export from the endoplasmic reticulum and is required for the initial steps in the secretory pathway, activity of both proteins is required for autophagosome formation under starvation or rapamycin treatment) [Zoppino 2010]
Function in Homo sapiens: malfunction (misregulation of the enzyme is involved in several diseases, especially cancer) [Kopra 2014]; physiological function (small GTPases are central signaling proteins in all eukaryotic cells acting as a molecular switches that are active in the GTP-state and inactive in the GDP-state. GTP-loading is highly regulated by guanine nucleotide exchange factors) [Kopra 2014]; evolution (Ras homologue enriched in the brain (Rheb) belongs to the Ras superfamily, sharing high homology with human Rap2, yeast RAS1, and human H-Ras) [Lee 2013]; overexpression of any type of Rhebs (wild-type, constitutively active form, and dominant-negative form) does not affect the intact microtubule structure, and the vesicle-formed Rheb does not colocalize with the microtubule network during interphase and mitosis [Lee 2013]; physiological function (Rheb acts as a molecular switch in several cellular processes, such as misfolded protein metabolism, cellular apoptosis, vesicle formation and myogenesis. The Ras homologue enriched in brain (Rheb) regulates diverse cellular functions by modulating its nucleotide-bound status. Deacetylated alphabeta-tubulin acts as a positive regulator of Rheb GTPase through increasing its GTP-loading, regulatory mechanism of Rheb, overview. Modulation of both soluble and acetylated alphabeta-tubulin levels affects the level of GTP-bound Rheb. This occurs in the mitotic phase in which the level of acetylated alphabeta-tubulin is increased but that of GTP-bound Rheb is decreased. Rheb is an upstream key activator for the mammalian target of rapamycin (mTOR) complex 1 (mTORC1), which has a central role in cell growth by regulating protein synthesis, through modulating mTOR kinase activity. Tubulin-mediated Rheb regulation, detailed overview) [Lee 2013]; malfunction (overexpression of Rad in cells lowers both the basal and TNFalpha-stimulated transcriptional activity of NFkappaB. Compared with control cells, Rad-overexpressing cells display more cytoplasmic distribution of the NFkappaB subunit RelA/p65,while Rad knockdown cells have higher levels of nuclear RelA/p65. Depleting Rad does not affect the kinetics of TNFalpha-induced IkappaB degradation. Rad depletion alters the expression of an array of NFkappaB target genes, including upregulating MMP9, depletion of Rad enhances MMP9 expression and cell invasion. Knockdown of Rad expression in cells increases both basal and TNFalpha-stimulated MMP9 activities and cell invasion) [Hsiao 2014]
Function in Homo sapiens: physiological function (Rad is a Ras-related small GTPase shown to inhibit cancer cell migration, and its expression is frequently lost in lung cancer cells. Rad can negatively regulate the NFkappaB pathway. Rad-mediated regulation of NFkappaB is through an IkappaB-independent mechanism. Expression of a nucleus-localized mutant Rad is sufficient to inhibit the NFkappaB transcriptional activity, whereas expressing the scaffolding protein 14-3-3gamma to retain Rad in the cytoplasm alleviates the suppressive effect of Rad on NFkappaB. The Rad-p65 interaction primarily occurs in the nucleus. Rad may directly impede the interaction between RelA/p65 and DNA. Role of nuclear Rad in inhibiting the NFkappaB pathway function) [Hsiao 2014]; physiological function (a pathway involving GTPase Rac1 positively regulates the activity of the rhoB promoter and RhoB expression. The cytoprotective RhoB response is not only evoked by bacterial protein toxins inactivatingRho/Ras proteins but also by the Rac1-activating toxin CNF1. Critical role of transcriptional activation in CNF1-induced RhoB expression. Regulation of the rhoB promoter, overview) [Huelsenbeck 2013]; metabolism (six Rab isoforms are involved in regulating Golgi morphology in HeLa-S3 cells) [Aizawa 2015]; physiological function (Rab small GTPases are membrane trafficking proteins. Rab1A non-redundantly regulates Golgi morphology possibly through interaction with an isoform-specific effector molecule) [Aizawa 2015]; physiological function (Rab small GTPases are membrane trafficking proteins. Rab1B non-redundantly regulates Golgi morphology possibly through interaction with an isoform-specific effector molecule) [Aizawa 2015]; physiological function (Rab small GTPases are membrane trafficking proteins. Rab2A non-redundantly regulates Golgi morphology possibly through interaction with an isoform-specific effector molecule) [Aizawa 2015]; physiological function (Rab small GTPases are membrane trafficking proteins. Rab2B non-redundantly regulates Golgi morphology possibly through interaction with an isoform-specific effector molecule. Golgi-associated Rab2B interactor-like 4 (GARI-L4) is a Golgi-resident Rab2B-specific binding protein whose knockdown also induces fragmentation of the Golgi like the knockdown of Rab2B. Effector protein GARI-L4 is required for the compacted Golgi morphology in HeLa-S3 cells) [Aizawa 2015]; physiological function (Rab small GTPases are membrane trafficking proteins. Rab6A non-redundantly regulates Golgi morphology possibly through interaction with an isoform-specific effector molecule) [Aizawa 2015]
Function in Homo sapiens: physiological function (Rab small GTPases are membrane trafficking proteins. Rab8B non-redundantly regulates Golgi morphology possibly through interaction with an isoform-specific effector molecule) [Aizawa 2015]; evolution (the enzyme belongs to the superfamily of small GTPase proteins) [Ferri 2013]; physiological function (Rac1 is one of the biologically important gene in coronary heart diseases. Rac directly regulates the activity of the NADPH oxidase and the generation of reactive oxygen species (ROS), important players of cardiovascular disorder) [Ferri 2013]; physiological function (Rac1 is one of the biologically important genes in coronary heart diseases, i.e. cardiomyocyte hypertrophy and atherosclerosis, overview. Rac directly regulates the activity of the NADPH oxidase and the generation of reactive oxygen species (ROS), important players of cardiovascular disorder. Rac1 facilitates the formation of the lamellipodia structures by initiating peripheral actin polymerization through the Arp2/3 complex that is activated by either the Wiskott-Aldrich syndrome protein (WASP) family or the WAVE (WASP with a V-domain) family proteins. Rac1, through the calmodulin-binding GAP, that is enriched at the leading edge of migrating cells, influences the organization of microtubules, and thus cell shape and polarity. In addition to the cytoskeletal and microtubules effects, Rac1 regulates several signal transduction pathways that lead to alterations in gene expression. Cellular effects of Rac1 activation in cardiomyocytes, smooth muscle cells, endothelial cells, and leukocytes, overview) [Ferri 2013]; physiological function (Rac1 is one of the biologically important genes in coronary heart diseases. Rac directly regulates the activity of the NADPH oxidase and the generation of reactive oxygen species (ROS), important players of cardiovascular disorder) [Ferri 2013]; malfunction (increased expression of GCF2 is found in human chemotherapeutic agent cisplatin-resistant cells, and overexpression in GCF2-transfected cells results in loss of RhoA expression and disruption of the actin-filamin network. The membrane transporter MRP1 is internalized from the cell surface into the cytoplasm, rendering cells sensitive to doxorubicin by more than 10fold due to increased accumulation of doxorubicin in the cells. The GCF2 transfectants also show reduced accumulation of cisplatin and increased resistance. siRNA targeted to GCF2 suppresses the expression of GCF2 in cisplatin-resistant cells, reactivates RhoA expression, and restores the fine structure of actin microfilaments. MRP1 is also relocated to the cell surface. siRNA targeted to RhoA increased resistance 3fold in KB-3-1 and KB-CP.5 cells. Phenotypes, overview. Silencing RhoA increases resistance against cisplatin) [Shen 2012]
Function in Homo sapiens: metabolism (a complex regulatory pathway downstream from GCF2 involves the small GTPase RhoA, actin/filamin dynamics, and membrane protein trafficking, overview) [Shen 2012]; physiological function (the transcription factor GCF2 is an upstream repressor of the small GTPAse RhoA, regulating membrane protein trafficking, sensitivity to doxorubicin, and resistance to cisplatin. GC-binding factor 2 (GCF2)/leucine-rich repeat (in FLII) interacting protein 1 (LRRFIP1) directly interacts with Dishevelled protein to regulate RhoA activity) [Shen 2012]; evolution (Rab proteins are members of the Ras superfamily of GTPases that switch between GDP-bound (inactive) and GTP-bound (active) forms) [Tsai 2014]; malfunction (Dysfunction of hRAB37 or TIMP1 abrogates metastasis suppression) [Tsai 2014]; physiological function (Rab small GTPases are master regulators of membrane trafficking and guide vesicle targeting. Rab proteins transport cargo proteins to target membrane, organelle and cellular compartment to coordinate the cell membrane dynamics, cytoskeleton organization, signal transduction and membrane trafficking. Small GTPase Rab37 targets tissue inhibitor of metalloproteinase 1 (TIMP1) for exocytosis and thus suppresses tumour metastasis in a nucleotide-dependent manner. hRAB37 is involved in transportation of exocytotic vesicles and is involved in the exocytotic pathway of nascent secretory protein from the Golgi to the plasma membrane but not in the recycling endosome-mediated secretory pathway. Tissue inhibitor of metalloproteinase 1 is a secreted protein that inhibits MMPs and extracellular matrix turnover thereby decreasing cell motility. Rab-controlled trafficking pathways are altered during tumorigenesis. Tissue inhibitor of metalloproteinase 1 (TIMP1), a secreted glycoprotein that inhibits extracellular matrix turnover, is a cargo of hRAB37. hRAB37 regulates the exocytosis of TIMP1 in a nucleotide-dependent manner to inactivate matrix metalloproteinase 9 (MMP9) migration axis in vitro and in vivo) [Tsai 2014]; Rho GTPase structure-function analysis, comparisons of RhoA, RhoB, and RhoC enzymes, overview. Multiple regions in RhoA/B/C cooperate to provide specificity in binding to regulators and effectors. These specific interactions are highly regulated in time and space. Visualization and analyzsis of localized GTPase activation using biosensors that allow imaging of isoform-specific, localized regulation [Schaefer 2014]; physiological function (cell adhesion and migration are regulated through the concerted action of cytoskeletal dynamics and adhesion proteins, the activity of which is governed by RhoGTPases. Specific RhoGTPase signaling requires spatio-temporal activation and coordination of subsequent protein-protein and protein-lipid interactions. The nature, location and duration of these interactions are dependent on polarized extracellular triggers, such as cell-cell contact, and intracellular modifying events, such as phosphorylation. RhoA, RhoB, and RhoC are highly homologous GTPases that, however, succeed in generating specific intracellular responses) [Schaefer 2014]
Function in Homo sapiens: malfunction a dominant active mutant of Cdc42 promotes the formation of invadopodia. Small interfering RNA-mediated Fgd1 knockdown inhibits TGFbeta-induced Cdc42 activation and reduces podosome formation and associated extracellular matrix degradation [Spuul 2014]; malfunction ectopic expression of active RhoA suppresses podosome formation in response to phorbol ester by global inhibition of actin turnover [Spuul 2014]; malfunction Rac1-deficient macrophages show impaired podosome formation with fewer cells displaying podosomes that lack the adhesion ring, but migrate at a speed similar to that of wild-type macrophages [Spuul 2014]; malfunction Rac2 deficiency results in complete loss of podosomes in macrophages [Spuul 2014]; metabolism RhoGTPases are involved in podosome assembly and sequential mechanism for invadopodium formation, regulation, detailed overview [Spuul 2014]; Rac1 deletion in cathepsin-K+ differentiating Rac2 deficient osteoclasts has no effect on actin ring formation. In contrast to osteoclasts, Rac1 and Rac2 play distinct roles in macrophage podosome formation [Spuul 2014]; physiological function remodeling of the actin cytoskeleton heavily relies on the regulation of RhoGTPases which have important and conserved roles in almost all its functions. Their activity is tightly regulated by three classes of molecules: guanine nucleotide exchange factors, GEFs, which exchange GDP for GTP hence activating in the hydrolysis of bound GTP to GDP thus contributing to inactivation, and guanine dissociation inhibitors, GDIs, which sequester membrane-anchored GTPases into the cytosol and thus affect their distribution, localization and protein levels. In the mechanism driving invadosome assembly adhesive and soluble ligands act via transmembrane receptors that propagate signals to the cytoskeleton via small G proteins of the Rho family, assisted by tyrosine kinases and scaffold proteins to induce invadosome formation and rearrangements. Oncogene expression and cell-cell interactions may also trigger their assembly [Spuul 2014]; physiological function remodeling of the actin cytoskeleton heavily relies on the regulation of RhoGTPases which have important and conserved roles in almost all its functions. Their activity is tightly regulated by three classes of molecules: guanine nucleotide exchange factors, GEFs, which exchange GDP for GTP hence activating in the hydrolysis of bound GTP to GDP thus contributing to inactivation, and guanine dissociation inhibitors, GDIs, which sequester membrane-anchored GTPases into the cytosol and thus affect their distribution, localization and protein levels. In the mechanism driving invadosome assembly adhesive and soluble ligands act via transmembrane receptors that propagate signals to the cytoskeleton via small G proteins of the Rho family, assisted by tyrosine kinases and scaffold proteins to induce invadosome formation and rearrangements. Oncogene expression and cell-cell interactions may also trigger their assembly. Osteoclasts generated from the Rac double knockout mouse are devoid of podosomes and sealing zone, and show impaired bone resorption capacities. Rac1 and Rac2 have overlapping roles in podosome assembly and sealing zone-like structure formation by localizing Arp2/3 at podosome sites during osteoclastogenesis.. In contrast to osteoclasts, Rac1 and Rac2 play distinct roles in macrophage podosome formation [Spuul 2014]

References:
[Sauvage 1991] Sauvage, C.; Rumigny, J.F.; Maitre, M. Purification and characterization of G proteins from human brain: modification of GTPase activity upon phosphorylation (1991), Mol. Cell. Biochem., 107, 65-77.
[Hall 1998] Hall, A. Rho GTPases and the actin cytoskeleton (1998), Science, 279, 509-514.
[Geyer 1997] Geyer, M.; Wittinghofer, A. GEFs, GAPs, GDIs and effectors: taking a closer (3D) look at the regulation of Ras-related GTP-binding protein (1997), Curr. Opin. Struct. Biol., 7, 786-792.
[Fischer 1996] Fischer, R.; Wei, Y.; Anagli, J.; Berchtold, M.W. Calmodulin binds to and inhibits GTP binding of the Ras-like GTPase Kir/Gem (1996), J. Biol. Chem., 271, 25067-25070.
[Bourne 1991] Bourne, H.R.; Sanders, D.A.; McCormick, F. The GTPase superfamily: conserved structure and molecular mechanism (1991), Nature, 349, 117-127.
[Zhao 2002] Zhao, J.; Wang, W.N.; Tan, Y.C.; Zheng, Y.; Wang, Z.X. Effect of Mg2+ on the kinetics of guanine nucleotide binding and hydrolysis by Cdc42 (2002), Biochem. Biophys. Res. Commun., 297, 653-658.
[Menasche 2003] Menasche, G.; Feldmann, J.; Houdusse, A.; Desaymard, C.; Fischer, A.; Goud, B.; de Saint Basile, G. Biochemical and functional characterization of Rab27a mutations occurring in Griscelli syndrome patients (2003), Blood, 101, 2736-2742.
[Haeusler 2003] Haeusler, L.C.; Blumenstein, L.; Stege, P.; Dvorsky, R.; Ahmadian, M.R. Comparative functional analysis of the Rac GTPases (2003), FEBS Lett., 555, 556-560.
[Wennerberg 2004] Wennerberg, K.; Der, C.J. Rho-family GTPases: It's not only Rac and Rho (and I like it) (2004), J. Cell Sci., 117, 1301-1312.
[Kobayashi 2009] Kobayashi, T.; Hori, Y.; Ueda, N.; Kajiho, H.; Muraoka, S.; Shima, F.; Kataoka, T.; Kontani, K.; Katada, T. Biochemical characterization of missense mutations in the Arf/Arl-family small GTPase Arl6 causing Bardet-Biedl syndrome (2009), Biochem. Biophys. Res. Commun., 381, 439-442.
[Carmona 2009] Carmona, G.; Goettig, S.; Orlandi, A.; Scheele, J.; Baeuerle, T.; Jugold, M.; Kiessling, F.; Henschler, R.; Zeiher, A.M.; Dimmeler, S.; Chavakis, E. Role of the small GTPase Rap1 for integrin activity regulation in endothelial cells and angiogenesis (2009), Blood, 113, 488-497.
[Lu 2009] Lu, Q.; Longo, F.M.; Zhou, H.; Massa, S.M.; Chen, Y.H. Signaling through Rho GTPase pathway as viable drug target (2009), Curr. Med. Chem., 16, 1355-1365.
[Yin 2008] Yin, J.; Lu, J.; Yu, F.S. Role of small GTPase Rho in regulating corneal epithelial wound healing (2008), Invest. Ophthalmol. Vis. Sci., 49, 900-909.
[Fueller 2008b] Fueller, F.; Schmidt, G. The polybasic region of Rho GTPases defines the cleavage by Yersinia enterocolitica outer protein T (YopT) (2008), Protein Sci., 17, 1456-1462.
[Jeyaraj 2011] Jeyaraj, S.C.; Unger, N.T.; Chotani, M.A. Rap1 GTPases: an emerging role in the cardiovasculature (2011), Life Sci., 88, 645-652.
[Zoppino 2010] Zoppino, F.C.; Militello, R.D.; Slavin, I.; Alvarez, C.; Colombo, M.I. Autophagosome formation depends on the small GTPase Rab1 and functional ER exit sites (2010), Traffic, 11, 1246-1261.
[Kopra 2014] Kopra, K.; Ligabue, A.; Wang, Q.; Syrjaenpaeae, M.; Blazevits, O.; Veltel, S.; van Adrichem, A.J.; Haenninen, P.; Abankwa, D.; Haermae, H. A homogeneous quenching resonance energy transfer assay for the kinetic analysis of the GTPase nucleotide exchange reaction (2014), Anal. Bioanal. Chem., 406, 4147-4156.
[Lee 2013] Lee, M.N.; Koh, A.; Park, D.; Jang, J.H.; Kwak, D.; Jeon, H.; Kim, J.; Choi, E.J.; Jeong, H.; Suh, P.G.; Ryu, S.H. Deacetylated alphabeta-tubulin acts as a positive regulator of Rheb GTPase through increasing its GTP-loading (2013), Cell. Signal., 25, 539-551.
[Hsiao 2014] Hsiao, B.Y.; Chang, T.K.; Wu, I.T.; Chen, M.Y. Rad GTPase inhibits the NFkappaB pathway through interacting with RelA/p65 to impede its DNA binding and target gene transactivation (2014), Cell. Signal., 26, 1437-1444.
[Huelsenbeck 2013] Huelsenbeck, S.C.; Roggenkamp, D.; May, M.; Huelsenbeck, J.; Brakebusch, C.; Rottner, K.; Ladwein, M.; Just, I.; Fritz, G.; Schmidt, G.; Genth, H. Expression and cytoprotective activity of the small GTPase RhoB induced by the Escherichia coli cytotoxic necrotizing factor 1 (2013), Int. J. Biochem. Cell Biol., 45, 1767-1775.
[Aizawa 2015] Aizawa, M.; Fukuda, M. Small GTPase Rab2B and its specific binding protein Golgi-associated Rab2B interactor-like 4 (GARI-L4) regulate Golgi morphology (2015), J. Biol. Chem., 290, 22250-22261.
[Ferri 2013] Ferri, N.; Contini, A.; Bernini, S.K.; Corsini, A. Role of small GTPase protein Rac1 in cardiovascular diseases: development of new selective pharmacological inhibitors (2013), J. Cardiovasc. Pharmacol., 62, 425-435.
[Shen 2012] Shen, D.W.; Pouliot, L.M.; Gillet, J.P.; Ma, W.; Johnson, A.C.; Hall, M.D.; Gottesman, M.M. The transcription factor GCF2 is an upstream repressor of the small GTPAse RhoA, regulating membrane protein trafficking, sensitivity to doxorubicin, and resistance to cisplatin (2012), Mol. Pharm., 9, 1822-1833.
[Tsai 2014] Tsai, C.H.; Cheng, H.C.; Wang, Y.S.; Lin, P.; Jen, J.; Kuo, I.Y.; Chang, Y.H.; Liao, P.C.; Chen, R.H.; Yuan, W.C.; Hsu, H.S.; Yang, M.H.; Hsu, M.T.; Wu, C.Y.; Wang, Y.C. Small GTPase Rab37 targets tissue inhibitor of metalloproteinase 1 for exocytosis and thus suppresses tumour metastasis (2014), Nat. Commun., 5, 4804.
[Schaefer 2014] Schaefer, A.; Reinhard, N.R.; Hordijk, P.L. Toward understanding RhoGTPase specificity: structure, function and local activation (2014), Small GTPases, 5, 6.
[Spuul 2014] Spuul, P.; Ciufici, P.; Veillat, V.; Leclercq, A.; Daubon, T.; Kramer, I.; Genot, E. Importance of RhoGTPases in formation, characteristics, and functions of invadosomes (2014), Small GTPases, 5, e28195.